Thiosulfate sulfurtransferase (Sulfurtransferase, zgc:162544, UniProt A4QP04)

Organism: not recorded

Reactions catalysed:
Thiosulfate + Cyanide => Sulfite + Thiocyanate